# Methimazole (USP)
KEGG drug D00401
Also called: Thiamazole (JP19/INN); Tapazole (TN)

## Properties
* Formula: C4H6N2S
* Exact mass: 114.0252
* Mol weight: 114.17

## Efficacy
* Antithyroid, Thyroid hormone synthesis inhibitor

## Diseases
* Graves' disease
* Hyperthyroidism

## Targets
* TPO

## Pathways of the targets
* Thyroid hormone synthesis (hsa04918)

## Networks
* TRH-TSH-TH signaling (nt06322)

## Class
* Hormonal agent
* DG01934  Antithyroid agent

## Classification
* Anatomical Therapeutic Chemical (ATC) classification > H SYSTEMIC HORMONAL PREPARATIONS, EXCL. SEX HORMONES AND INSULINS > H03 THYROID THERAPY > H03B ANTITHYROID PREPARATIONS > H03BB Sulfur-containing imidazole derivatives > H03BB02 Thiamazole
* USP drug classification > Hormonal Agents, Suppressant (Thyroid) > Antithyroid Agents > Methimazole
* Therapeutic category of drugs in Japan > 2  Agents affecting individual organs > 24  Hormones > 243  Thyroid and parathyroid hormone preparations > 2432  Antithyroid hormones
* Drug groups > Hormonal agent > DG01934  Antithyroid agent
* Target-based classification of drugs > Enzymes > Oxidoreductases (EC1) > Peroxidase > TPO
* Drugs listed in the Japanese Pharmacopoeia > Chemicals

## Comment
* Same as: C07190
* Therapeutic category: 2432
* ATC code: H03BB02
* Product: D00401<JP/US>

## Cross-references
* CAS: 60-56-0
* PubChem: 7847467
* ChEBI: 50673
* PDB-CCD: MMZ[PDBj]
* LigandBox: D00401
* J-GLOBAL: J1.400A
